Organism: Bos taurus
Type: enzyme
EC: 6.1.1.10
General function: Translation, ribosomal structure and biogenesis

Associated metabolites
L-Methionine

Protein: Methionyl-tRNA synthetase, mitochondrial (gene MARS2, UniProt A6H7E1, BMDBP01250)